DUX4L1 (Homo sapiens): relations recorded in Comparative Toxicogenomics Database

DUX4L1 is affected by aflatoxin B1 [PMID 22100608, 27153756]; cadmium atom [PMID 24376830]; disodium selenite [PMID 18175754].